# GPR18, GPR55 and GPR119
Class: G protein-coupled receptor

Members:
1. GPR18: GPR18 (G protein-coupled receptor 18)
2. GPR55: GPR55 (G protein-coupled receptor 55)
3. GPR119: GPR119 (G protein-coupled receptor 119)